Organism: Homo sapiens

Receptors in cell-cell communication lists:
- FZD7 (Frizzled-7): listed by Baccin 2019 (via LIANA), CellCall (via LIANA), CellChatDB (via LIANA), CellChatDB v2, CellTalkDB, Cellinker (via LIANA), ConnectomeDB2025, EMBRACE (via LIANA), LIANA consensus, LRdb, NicheNet v1, NicheNet v2, OmniPath ligrecextra, Ramilowski 2015, connectomeDB2020, iTALK; ncWNT signalling; secreted signaling; KEGG: hsa04310; secreted ligand; inferred from the human pair; literature supported; stimulation; PMID 10862746
- FZD6 (Frizzled-6): listed by CellCall (via LIANA), CellChatDB (via LIANA), CellChatDB v2, ConnectomeDB2025, LIANA consensus, NicheNet v1, NicheNet v2, OmniPath ligrecextra; ncWNT signalling; secreted signaling; KEGG: hsa04310; predicted; stimulation; PMID 29717114, 16273260
- FZD8 (Frizzled-8): listed by CellCall (via LIANA), CellChatDB (via LIANA), CellChatDB v2, ConnectomeDB2025, LIANA consensus, NicheNet v2, OmniPath ligrecextra, connectomeDB2020; ncWNT signalling; secreted signaling; KEGG: hsa04310; secreted ligand; stimulation; PMID 29717114
- FZD3 (Frizzled-3): listed by CellCall (via LIANA), CellChatDB (via LIANA), CellChatDB v2, LIANA consensus, NicheNet v1, NicheNet v2, OmniPath ligrecextra; ncWNT signalling; secreted signaling; KEGG: hsa04310; predicted; stimulation; PMID 16273260, 15578921
- FZD1 (Frizzled-1): listed by CellCall (via LIANA), CellChatDB (via LIANA), CellChatDB v2, Kirouac 2010 (via LIANA), NicheNet v1, OmniPath ligrecextra; ncWNT signalling; secreted signaling; KEGG: hsa04310; predicted; stimulation
- FZD10 (Frizzled-10): listed by CellCall (via LIANA), CellChatDB (via LIANA), CellChatDB v2, ConnectomeDB2025, LIANA consensus, OmniPath ligrecextra; ncWNT signalling; secreted signaling; KEGG: hsa04310; stimulation; PMID 29717114
- FZD2 (Frizzled-2): listed by CellCall (via LIANA), CellChatDB (via LIANA), CellChatDB v2, ConnectomeDB2025, LIANA consensus, OmniPath ligrecextra; ncWNT signalling; secreted signaling; KEGG: hsa04310; stimulation; PMID 29717114
- FZD5 (Frizzled-5): listed by CellCall (via LIANA), CellChatDB (via LIANA), CellChatDB v2, ConnectomeDB2025, LIANA consensus, OmniPath ligrecextra; ncWNT signalling; secreted signaling; KEGG: hsa04310; inferred from the human pair; stimulation; PMID 34564708
- FZD4 (Frizzled-4): listed by CellCall (via LIANA), CellChatDB (via LIANA), CellChatDB v2, LIANA consensus, OmniPath ligrecextra; ncWNT signalling; secreted signaling; KEGG: hsa04310; stimulation
- FZD9 (Frizzled-9): listed by CellCall (via LIANA), CellChatDB (via LIANA), CellChatDB v2, LIANA consensus, OmniPath ligrecextra; ncWNT signalling; secreted signaling; KEGG: hsa04310; stimulation
- MUSK (Muscle, skeletal receptor tyrosine-protein kinase): listed by CellTalkDB, ConnectomeDB2025, LIANA consensus, NicheNet v1, NicheNet v2; inferred from the human pair; predicted; PMID 22309736
- KLRG2 (Killer cell lectin-like receptor subfamily G member 2): listed by CellPhoneDB (via LIANA), CellTalkDB, LIANA consensus, NicheNet v2; PMID 32103204
- LRP6 (Low-density lipoprotein receptor-related protein 6): listed by NicheNet v1, NicheNet v2; predicted
- CER1 (Cerberus): listed by CellPhoneDB v5; Signaling by WNT inhibition; ligand-ligand; inhibitory; PMID 10067895
- CTHRC1 (Collagen triple helix repeat-containing protein 1): listed by Cellinker (via LIANA)
- FRZB (Secreted frizzled-related protein 3): listed by CellPhoneDB v5; Signaling by WNT inhibition; ligand-ligand; inhibitory; PMID 12775774
- LRP5+FZD1: listed by CellPhoneDB v5; Signaling by WNT; ligand-receptor; PMID 24532711
- LRP5+FZD10: listed by CellPhoneDB v5; Signaling by WNT; ligand-receptor; PMID 24532711
- LRP5+FZD2: listed by CellPhoneDB v5; Signaling by WNT; ligand-receptor; PMID 24532711
- LRP5+FZD3: listed by CellPhoneDB v5; Signaling by WNT; ligand-receptor; PMID 24532711
- LRP5+FZD4: listed by CellPhoneDB v5; Signaling by WNT; ligand-receptor; PMID 24532711
- LRP5+FZD5: listed by CellPhoneDB v5; Signaling by WNT; ligand-receptor; PMID 24532711
- LRP5+FZD6: listed by CellPhoneDB v5; Signaling by WNT; ligand-receptor; PMID 24532711
- LRP5+FZD7: listed by CellPhoneDB v5; Signaling by WNT; ligand-receptor; PMID 24532711
- LRP5+FZD8: listed by CellPhoneDB v5; Signaling by WNT; ligand-receptor; PMID 24532711
- LRP5+FZD9: listed by CellPhoneDB v5; Signaling by WNT; ligand-receptor; PMID 24532711
- LRP6+FZD1: listed by CellPhoneDB v5; Signaling by WNT; ligand-receptor; PMID 24532711
- LRP6+FZD10: listed by CellPhoneDB v5; Signaling by WNT; ligand-receptor; PMID 24532711
- LRP6+FZD2: listed by CellPhoneDB v5; Signaling by WNT; ligand-receptor; PMID 24532711
- LRP6+FZD3: listed by CellPhoneDB v5; Signaling by WNT; ligand-receptor; PMID 24532711
- LRP6+FZD4: listed by CellPhoneDB v5; Signaling by WNT; ligand-receptor; PMID 24532711
- LRP6+FZD5: listed by CellPhoneDB v5; Signaling by WNT; ligand-receptor; PMID 24532711
- LRP6+FZD6: listed by CellPhoneDB v5; Signaling by WNT; ligand-receptor; PMID 24532711
- LRP6+FZD7: listed by CellPhoneDB v5; Signaling by WNT; ligand-receptor; PMID 24532711
- LRP6+FZD8: listed by CellPhoneDB v5; Signaling by WNT; ligand-receptor; PMID 24532711
- LRP6+FZD9: listed by CellPhoneDB v5; Signaling by WNT; ligand-receptor; PMID 24532711
- ROR2 (Tyrosine-protein kinase transmembrane receptor ROR2): listed by ConnectomeDB2025; PMID 34911552
- SFRP1 (Secreted frizzled-related protein 1): listed by CellPhoneDB v5; Signaling by WNT inhibition; ligand-ligand; inhibitory; PMID 12775774
- SFRP2 (Secreted frizzled-related protein 2): listed by CellPhoneDB v5; Signaling by WNT inhibition; ligand-ligand; inhibitory; PMID 12775774
- SFRP4 (Secreted frizzled-related protein 4): listed by CellPhoneDB v5; Signaling by WNT inhibition; ligand-ligand; inhibitory; PMID 12775774
- SFRP5 (Secreted frizzled-related protein 5): listed by CellPhoneDB v5; Signaling by WNT inhibition; ligand-ligand; inhibitory; PMID 12775774
- WIF1 (Wnt inhibitory factor 1): listed by CellPhoneDB v5; Signaling by WNT inhibition; ligand-ligand; inhibitory; PMID 12775774

Ligand: WNT11
Protein name: Protein Wnt-11